BUB1: pathway-derived functional interactions
Reactome functional interaction network. Organism: Homo sapiens.

BUB1 acts on [activation, same complex, shared input] AURKB, BIRC5, CDCA8.
BUB1 acts on [activation] PPP2CA, PPP2R1A.
BUB1 acts on and is acted on by [activation, catalysis, same complex, shared input] PLK1.
BUB1 acts on and is acted on by [activation, same complex, shared input] INCENP.
BUB1 is acted on by [activation, catalysis] CCNB1, CDK1.
BUB1 is acted on by [catalysis] CCNB2, ESPL1.
BUB1 is acted on by [expression control, same complex, shared input] RAD21.
BUB1 is acted on by [expression control] E2F4, EP300, FOXA1, HDAC2.
BUB1 is functionally linked, without direction, to [same complex, same reaction, shared input] CDC42, DIAPH2.
BUB1 is functionally linked, without direction, to [same complex, shared input] AHCTF1, B9D2, BUB1B, BUB3, CDC20, CDCA5, CENPA, CENPC, CENPE, CENPF, CENPH, CENPI, CENPK, CENPL, CENPM, CENPN, CENPO, CENPP, CENPQ, CENPS, CENPT, CENPU, CKAP5, CLASP1, CLASP2, CLIP1, DSN1, DYNC1H1, DYNC1I1, DYNC1I2, DYNC1LI1, DYNC1LI2, DYNLL1, DYNLL2, EML4, ERCC6L, ITGB3BP, KIF18A, KIF2A, KIF2B, KIF2C, KNL1, KNTC1, MAD1L1, MAD2L1, MAPRE1, MIS12, NDC80, NDE1, NDEL1, NSL1, NUDC, NUF2, NUP107, NUP133, NUP160, NUP37, NUP43, NUP85, NUP98, PAFAH1B1, PDS5A, PDS5B, PMF1, PPP1CC, RANBP2, RANGAP1, RCC2, RPS27, SEC13, SEH1L, SGO1, SGO2, SKA1, SKA2, SMC1A, SMC3, SPC24, SPC25, SPDL1, STAG1, STAG2, TAOK1, WAPL, XPO1, ZW10, ZWILCH, ZWINT.
BUB1 is functionally linked, without direction, to [shared input] TP73.